Regulon: BirA regulon
Species: Clostridium tetani E88
Database: RegPrecise 3
Biological process: Biotin biosynthesis
Effector: Biotin
Regulator family: BirA
Regulator locus tag: CTC00852
Regulog: BirA - Clostridia-1
Regulator type: Transcription factor
Regulation mode: repressor
Size: 4 genes in 3 operons
Method: comparative genomics reconstruction; positions are relative to the first gene's start codon

Regulated operons:
Operon bioY2
  Site: TTGTCATC-(16)-GTTAACAA at -53 (score 8.3)
  bioY2 (CTC02091): Substrate-specific component BioY of biotin ECF transporter
Operon bioB
  Site: CTGTTAAC-(16)-GTTTACAA at -84 (score 8.3)
  bioB (CTC00151): Biotin synthase (EC 2.8.1.6)
Operon bioY1-bioD
  Site: TTGTAAAC-(16)-GTTGACAA at -325 (score 9)
  bioY1 (CTC01861): Substrate-specific component BioY of biotin ECF transporter
  bioD (CTC01860): Dethiobiotin synthetase (EC 6.3.3.3)
